# Idarucizumab (USAN/INN)
KEGG drug D10741
Also called: Idarucizumab (genetical recombination) (JAN); Praxbind (TN)

Properties
Type: Peptide Monoclonal antibody
Sequence: (Heavy chain) QVQLQESGPG LVKPSETLSL TCTVSGFSLT SYIVDWIRQP PGKGLEWIGV IWAGGSTGYN SALRSRVSIT KDTSKNQFSL KLSSVTAADT AVYYCASAAY YSYYNYDGFA YWGQGTLVTV SSASTKGPSV FPLAPSSKST SGGTAALGCL VKDYFPEPVT VSWNSGALTS GVHTFPAVLQ SSGLYSLSSV VTVPSSSLGT QTYICNVNHK PSNTKVDKKV EPKSC (Light chain) DVVMTQSPLS LPVTLGQPAS ISCKSSQSLL YTDGKTYLYW FLQRPGQSPR RLIYLVSKLD SGVPDRFSGS GSGTDFTLKI SRVEAEDVGV YYCLQSTHFP HTFGGGTKVE IKRTVAAPSV FIFPPSDEQL KSGTASVVCL LNNFYPREAK VQWKVDNALQ SGNSQESVTE QDSKDSTYSL SSTLTLSKAD YEKHKVYACE VTHQGLSSPV TKSFNRGEC (Disulfide bridge: H22-H95, H149-H205, H225-L-219, L23-L93, L139-L199)

Efficacy
Neutralizer (dabigatran)

Targets
Dabigatran

Classification
Anatomical Therapeutic Chemical (ATC) classification > V VARIOUS > V03 ALL OTHER THERAPEUTIC PRODUCTS > V03A ALL OTHER THERAPEUTIC PRODUCTS > V03AB Antidotes > V03AB37 Idarucizumab
Therapeutic category of drugs in Japan > 3  Agents affecting metabolism > 33  Blood and body fluid agents > 339  Miscellaneous > 3399  Others
New drug approvals in the USA [br08319.html] > New molecular entities and new therapeutic biological products
New drug approvals in Europe [br08329.html] > European public assessment reports (EPAR) authorised medicine
New drug approvals in Japan [br08318.html] > Drugs with new active ingredients
New drug approvals in the USA, Europe and Japan [br08328.html] > Approval dates by FDA, EMA and PMDA

Comment
Reversal of anticoagulant effects of dabigatran
Therapeutic category: 3399
ATC code: V03AB37
Product: D10741<JP/US>

Cross-references
CAS: 1362509-93-0
PubChem: 254741702
